BCHE-KRT6A complex
Homo sapiens, CORUM

Butyrylcholinesterase (BChE), an enzyme existing mainly as a glycosylated soluble tetramer, plays an important role in the metabolism of many drugs. Binding studies revealed that BChE interacts with a number of proteins in the human serum. Pull-down studies showed that probably all detected keratin and the immune system proteins bind non-specifically, while proteins, i.e., ApoA-I, clusterin, vitronectin, and serum albumin, seem to bind more specifically to BChE protein.

Functions: cholinesterase activity
Drugs: Tacrine was withdrawn from the market in 2013 due to its hepatotoxicity (PMID: 31311169).
Cell line: human blood serum
Purification: coimmunoprecipitation; mass spectrometry studies of complexes; pull down; western blot
Reference: PMID 34639003

Subunits (2):
- BCHE (butyrylcholinesterase): Cholinesterase
- KRT6A (keratin 6A): Keratin, type II cytoskeletal 6A
